MNXR186035: L-cysteine S-thiosulfotransferase

Reaction: thiosulfate (MNXM1094289) + C15812 (MNXM163766) + 2 an oxidized c-type cytochrome (MNXM230) = 2 Cytochromes-C-Reduced (MNXM537) + an S-(2-sulfodisulfanyl)-L-cysteine residue (MNXM742383)
Not balanced or not checked.
Compounds:
- thiosulfate (MNXM1094289; chebi:33542), HO3S2, charge -1, SMILES [H]SS(=O)(=O)[O-]
- C15812 (MNXM163766; seedM:cpd14548)
- an oxidized c-type cytochrome (MNXM230; metacycM:Cytochromes-C-Oxidized), C34H32FeN4O4S2*2, charge -1, SMILES [*]SC(C)C1=C(C)C2=CC3=C(C(C)S[*])C(C)=C4C=C5C(C)=C(CCC(=O)[O-])C6=[N+]5[Fe-]5(N7C(=CC1=[N+]25)C(C)=C(CCC(=O)[O-])C7=C6)N43
- Cytochromes-C-Reduced (MNXM537; seedM:cpd26785), C34H32FeN4O4S2*2, charge -2, SMILES [*]SC(C)C1=C(C)C2=CC3=C(C(C)S[*])C(C)=C4C=C5C(C)=C(CCC(=O)[O-])C6=[N+]5[Fe-2]5(N2C1=CC1=C(C)C(CCC(=O)[O-])=C([CH+]6)N15)N43
- an S-(2-sulfodisulfanyl)-L-cysteine residue (MNXM742383; chebi:140664), C3H4NO4S4*2, charge -1, SMILES [*]N[C@@H](CSSSS(=O)(=O)[O-])C([*])=O
EC numbers: 2.8.5.2 (L-cysteine S-thiosulfotransferase)

The same reaction in each source database:
- ModelSEED rxn44982: H2S2O3 + C15812 + 2 Cytochromes-C-Oxidized = 2 H+ + 2 Cytochromes-C-Reduced + SoxY-Thiocysteine-S-Sulfate
